MNXR116424: plant seed peroxygenase

Reaction: a hydroxy-fatty-acyl-[lipid] (MNXM147422) + 18-hydroxy-9,10-epoxy-octadecanoate (MNXM5585) = 18-hydroxy-(9Z)-octadecenoate (MNXM5428) + a hydroperoxy-fatty-acyl-[lipid] (MNXM730048)
Not balanced or not checked.
Compounds:
- a hydroxy-fatty-acyl-[lipid] (MNXM147422; metacycM:Lipid-hydroxy-fatty-acids), H4O*, charge 0, SMILES [H]O[*]([H])([H])[H]
- 18-hydroxy-9,10-epoxy-octadecanoate (MNXM5585; chebi:137457), C18H33O4, charge -1, SMILES O=C([O-])CCCCCCCC1OC1CCCCCCCCO
- 18-hydroxy-(9Z)-octadecenoate (MNXM5428; chebi:78424), C18H33O3, charge -1, SMILES O=C([O-])CCCCCCC/C=C\CCCCCCCCO
- a hydroperoxy-fatty-acyl-[lipid] (MNXM730048; metacycM:A-LIPID-HYDROPEROXIDE), H4O2*, charge 0, SMILES [H]OO[*]([H])([H])[H]
EC numbers: 1.11.2.3 (plant seed peroxygenase)

The same reaction in each source database:
- MetaCyc RXN-1064: a hydroperoxy-fatty-acyl-[lipid] + 18-hydroxyoleate => 9,10-epoxy-18-hydroxystearate + a hydroxy-fatty-acyl-[lipid]
